A tailoring enzyme of natural product biosynthesis.

Organism: Actinoplanes teichomyceticus
Cluster: Teicoplanin A2-1, Teicoplanin A2-2, Teicoplanin A2-3, Teicoplanin A2-4 (MIBiG BGC0000440)
Acyltransferase can use acyl-CoA of different acyl chain length and glucosamine free as UDP-glucosamine or bound to hpg4 of teicoplanin pseudoaglycone as substrates.
Entry pending

Reaction 1: hydrolysis. Deacetylates N-acetylglucosaminyl residue on Hpg4 of the teicoplanin precursor.
  CCCCCCCCCC(=O)N[C@H]1[C@H](Oc2c3cc4cc2Oc2ccc(cc2Cl)[C@@H](O[C@@H]2O[C@H](CO)[C@@H](O)[C@H](O)[C@H]2NC(C)=O)[C@@H]2NC(=O)[C@H](NC(=O)[C@@H]4NC(=O)[C@H]4NC(=O)[C@@H](Cc5ccc(c(Cl)c5)O3)NC(=O)[C@H](N)c3ccc(O)c(c3)Oc3cc(O)cc4c3)c3ccc(O)c(c3)-c3c(O[C@H]4O[C@H](CO)[C@@H](O)[C@H](O)[C@@H]4O)cc(O)cc3[C@@H](C(=O)O)NC2=O)O[C@H](CO)[C@@H](O)[C@@H]1O => CC(=O)N[C@H]1[C@H](O[C@@H]2c3ccc(c(Cl)c3)Oc3cc4cc(c3O[C@@H]3O[C@H](CO)[C@@H](O)[C@H](O)[C@H]3N)Oc3ccc(cc3Cl)C[C@H]3NC(=O)[C@H](N)c5ccc(O)c(c5)Oc5cc(O)cc(c5)[C@H](NC3=O)C(=O)N[C@H]4C(=O)N[C@H]3C(=O)N[C@@H]2C(=O)N[C@H](C(=O)O)c2cc(O)cc(O[C@H]4O[C@H](CO)[C@@H](O)[C@H](O)[C@@H]4O)c2-c2cc3ccc2O)O[C@H](CO)[C@@H](O)[C@@H]1O (Generic deacylation of a long chain fatty acid.) [intermediate]
  CC(=O)N[C@H]1[C@H](Oc2c3cc4cc2Oc2ccc(cc2Cl)[C@@H](O)[C@@H]2NC(=O)[C@H](NC(=O)[C@@H]4NC(=O)[C@H]4NC(=O)[C@@H](Cc5ccc(c(Cl)c5)O3)NC(=O)[C@H](N)c3ccc(O)c(c3)Oc3cc(O)cc4c3)c3ccc(O)c(c3)-c3c(O)cc(O)cc3[C@@H](C(=O)O)NC2=O)O[C@H](CO)[C@@H](O)[C@@H]1O => N[C@H]1[C@H](Oc2c3cc4cc2Oc2ccc(cc2Cl)[C@@H](O)[C@@H]2NC(=O)[C@H](NC(=O)[C@@H]4NC(=O)[C@H]4NC(=O)[C@@H](Cc5ccc(c(Cl)c5)O3)NC(=O)[C@H](N)c3ccc(O)c(c3)Oc3cc(O)cc4c3)c3ccc(O)c(c3)-c3c(O)cc(O)cc3[C@@H](C(=O)O)NC2=O)O[C@H](CO)[C@@H](O)[C@@H]1O (Generic deacetylation.) [intermediate]
  reaction SMARTS: [#6:100]-[#6:98](=[O:99])-[#7:2]-[#6@@H:3]-1-[#6@@H:4](-[#8:5])-[#6@H:6](-[#8:7])-[#6@@H:8](-[#6:9]-[#8:10])-[#8:11]-[#6@H:12]-1-[#8:13]-[c:14]1[c:15]2-[#8:16]-[c:17]3[c:18][c:19][c:20](-[#6:21]-[#6@H:22]-4-[#7:23]-[#6:24](=[O:25])-[#6@H:26](-[#7:27])-[c:28]5[c:29][c:30][c:31](-[#8:32])[c:33](-[#8:34]-[c:35]6[c:36][c:37](-[#8:38])[c:39][c:40]([c:41]6)-[#6@H:42](-[#7:43]-[#6:44]-4=[O:45])-[#6:46](=[O:47])-[#7:48]-[#6@@H:49]-4-[c:50]([c:51]2)[c:52][c:53]1-[#8:54]-[c:55]1[c:56][c:57][c:58]([c:59][c:60]1[Cl:61])-[#6@@H:62](-[#8:63])-[#6@@H:64]-1-[#7:65]-[#6:66](=[O:67])-[#6@H:68](-[#7:69]-[#6:70]-4=[O:71])-[c:72]2[c:73][c:74][c:75](-[#8:76])[c:77]([c:78]2)-[c:79]2[c:80](-[#8:81])[c:82][c:83](-[#8:84])[c:85][c:86]2-[#6@H:87](-[#7:88]-[#6:89]-1=[O:90])-[#6:91](-[#8:92])=[O:93])[c:94]5)[c:95][c:96]3[Cl:97]>>[#7:2]-[#6@@H:3]-1-[#6@@H:4](-[#8:5])-[#6@H:6](-[#8:7])-[#6@@H:8](-[#6:9]-[#8:10])-[#8:11]-[#6@H:12]-1-[#8:13]-[c:14]1[c:15]2-[#8:16]-[c:17]3[c:18][c:19][c:20](-[#6:21]-[#6@H:22]-4-[#7:23]-[#6:24](=[O:25])-[#6@H:26](-[#7:27])-[c:28]5[c:29][c:30][c:31](-[#8:32])[c:33](-[#8:34]-[c:35]6[c:36][c:37](-[#8:38])[c:39][c:40]([c:41]6)-[#6@H:42](-[#7:43]-[#6:44]-4=[O:45])-[#6:46](=[O:47])-[#7:48]-[#6@@H:49]-4-[c:50]([c:51]2)[c:52][c:53]1-[#8:54]-[c:55]1[c:56][c:57][c:58]([c:59][c:60]1[Cl:61])-[#6@@H:62](-[#8:63])-[#6@@H:64]-1-[#7:65]-[#6:66](=[O:67])-[#6@H:68](-[#7:69]-[#6:70]-4=[O:71])-[c:72]2[c:73][c:74][c:75](-[#8:76])[c:77]([c:78]2)-[c:79]2[c:80](-[#8:81])[c:82][c:83](-[#8:84])[c:85][c:86]2-[#6@H:87](-[#7:88]-[#6:89]-1=[O:90])-[#6:91](-[#8:92])=[O:93])[c:94]5)[c:95][c:96]3[Cl:97]
  evidence: In vitro assay; doi:10.1002/cbic.200600308
Reaction 2: hydrolysis. Substrate specificity is probably more general than depicted in the reaction SMARTS, but there is no precise information on substrate specificity. In order to avoid making the reaction too general, the complete backbone is included in the pattern.
  CCCCCCCCCC(=O)N[C@H]1[C@H](Oc2c3cc4cc2Oc2ccc(cc2Cl)[C@@H](O[C@@H]2O[C@H](CO)[C@@H](O)[C@H](O)[C@H]2NC(C)=O)[C@@H]2NC(=O)[C@H](NC(=O)[C@@H]4NC(=O)[C@H]4NC(=O)[C@@H](Cc5ccc(c(Cl)c5)O3)NC(=O)[C@H](N)c3ccc(O)c(c3)Oc3cc(O)cc4c3)c3ccc(O)c(c3)-c3c(O[C@H]4O[C@H](CO)[C@@H](O)[C@H](O)[C@@H]4O)cc(O)cc3[C@@H](C(=O)O)NC2=O)O[C@H](CO)[C@@H](O)[C@@H]1O.O => CC(=O)N[C@H]1[C@H](O[C@@H]2c3ccc(c(Cl)c3)Oc3cc4cc(c3O[C@@H]3O[C@H](CO)[C@@H](O)[C@H](O)[C@H]3N)Oc3ccc(cc3Cl)C[C@H]3NC(=O)[C@H](N)c5ccc(O)c(c5)Oc5cc(O)cc(c5)[C@H](NC3=O)C(=O)N[C@H]4C(=O)N[C@H]3C(=O)N[C@@H]2C(=O)N[C@H](C(=O)O)c2cc(O)cc(O[C@H]4O[C@H](CO)[C@@H](O)[C@H](O)[C@@H]4O)c2-c2cc3ccc2O)O[C@H](CO)[C@@H](O)[C@@H]1O + CCCCCCCCCC(=O)O (Describes a deacylation of a C10 carboxylic acid. Probably only slow side reaction during teicoplanin biosynthesis.) [intermediate]
  reaction SMARTS: [#8].[#6:108]-[#6:107]-[#6:106]-[#6:105]-[#6:104]-[#6:103]-[#6:102]-[#6:101]-[#6:100]-[#6:98](=[O:99])-[#7:2]-[#6@@H:3]-1-[#6@@H:4](-[#8:5])-[#6@H:6](-[#8:7])-[#6@@H:8](-[#6:9]-[#8:10])-[#8:11]-[#6@H:12]-1-[#8:13]-[c:14]1[c:15]2-[#8:16]-[c:17]3[c:18][c:19][c:20](-[#6:21]-[#6@H:22]-4-[#7:23]-[#6:24](=[O:25])-[#6@H:26](-[#7:27])-[c:28]5[c:29][c:30][c:31](-[#8:32])[c:33](-[#8:34]-[c:35]6[c:36][c:37](-[#8:38])[c:39][c:40]([c:41]6)-[#6@H:42](-[#7:43]-[#6:44]-4=[O:45])-[#6:46](=[O:47])-[#7:48]-[#6@@H:49]-4-[c:50]([c:51]2)[c:52][c:53]1-[#8:54]-[c:55]1[c:56][c:57][c:58]([c:59][c:60]1[Cl:61])-[#6@@H:62](-[#8:63])-[#6@@H:64]-1-[#7:65]-[#6:66](=[O:67])-[#6@H:68](-[#7:69]-[#6:70]-4=[O:71])-[c:72]2[c:73][c:74][c:75](-[#8:76])[c:77]([c:78]2)-[c:79]2[c:80](-[#8:81])[c:82][c:83](-[#8:84])[c:85][c:86]2-[#6@H:87](-[#7:88]-[#6:89]-1=[O:90])-[#6:91](-[#8:92])=[O:93])[c:94]5)[c:95][c:96]3[Cl:97]>>[#7:2]-[#6@@H:3]-1-[#6@@H:4](-[#8:5])-[#6@H:6](-[#8:7])-[#6@@H:8](-[#6:9]-[#8:10])-[#8:11]-[#6@H:12]-1-[#8:13]-[c:14]1[c:15]2-[#8:16]-[c:17]3[c:18][c:19][c:20](-[#6:21]-[#6@H:22]-4-[#7:23]-[#6:24](=[O:25])-[#6@H:26](-[#7:27])-[c:28]5[c:29][c:30][c:31](-[#8:32])[c:33](-[#8:34]-[c:35]6[c:36][c:37](-[#8:38])[c:39][c:40]([c:41]6)-[#6@H:42](-[#7:43]-[#6:44]-4=[O:45])-[#6:46](=[O:47])-[#7:48]-[#6@@H:49]-4-[c:50]([c:51]2)[c:52][c:53]1-[#8:54]-[c:55]1[c:56][c:57][c:58]([c:59][c:60]1[Cl:61])-[#6@@H:62](-[#8:63])-[#6@@H:64]-1-[#7:65]-[#6:66](=[O:67])-[#6@H:68](-[#7:69]-[#6:70]-4=[O:71])-[c:72]2[c:73][c:74][c:75](-[#8:76])[c:77]([c:78]2)-[c:79]2[c:80](-[#8:81])[c:82][c:83](-[#8:84])[c:85][c:86]2-[#6@H:87](-[#7:88]-[#6:89]-1=[O:90])-[#6:91](-[#8:92])=[O:93])[c:94]5)[c:95][c:96]3[Cl:97].[#8]-[#6](-[#6]-[#6]-[#6]-[#6]-[#6]-[#6]-[#6]-[#6]-[#6])=[#8]
  evidence: In vitro assay; doi:10.1002/cbic.200600308
Reaction 3: hydrolysis. Substrate specificity is probably more general than depicted in the reaction SMARTS, but there is no precise information on substrate specificity. In order to avoid making the reaction too general, the complete backbone is included in the pattern.
  CC(=O)N[C@H]1[C@H](Oc2c3cc4cc2Oc2ccc(cc2Cl)[C@@H](O)[C@@H]2NC(=O)[C@H](NC(=O)[C@@H]4NC(=O)[C@H]4NC(=O)[C@@H](Cc5ccc(c(Cl)c5)O3)NC(=O)[C@H](N)c3ccc(O)c(c3)Oc3cc(O)cc4c3)c3ccc(O)c(c3)-c3c(O)cc(O)cc3[C@@H](C(=O)O)NC2=O)O[C@H](CO)[C@@H](O)[C@@H]1O.O => N[C@H]1[C@H](Oc2c3cc4cc2Oc2ccc(cc2Cl)[C@@H](O)[C@@H]2NC(=O)[C@H](NC(=O)[C@@H]4NC(=O)[C@H]4NC(=O)[C@@H](Cc5ccc(c(Cl)c5)O3)NC(=O)[C@H](N)c3ccc(O)c(c3)Oc3cc(O)cc4c3)c3ccc(O)c(c3)-c3c(O)cc(O)cc3[C@@H](C(=O)O)NC2=O)O[C@H](CO)[C@@H](O)[C@@H]1O + CC(=O)O (Describes the deacetylation.) [intermediate]
  reaction SMARTS: [#8].[#6:100]-[#6:98](=[O:99])-[#7:2]-[#6@@H:3]-1-[#6@@H:4](-[#8:5])-[#6@H:6](-[#8:7])-[#6@@H:8](-[#6:9]-[#8:10])-[#8:11]-[#6@H:12]-1-[#8:13]-[c:14]1[c:15]2-[#8:16]-[c:17]3[c:18][c:19][c:20](-[#6:21]-[#6@H:22]-4-[#7:23]-[#6:24](=[O:25])-[#6@H:26](-[#7:27])-[c:28]5[c:29][c:30][c:31](-[#8:32])[c:33](-[#8:34]-[c:35]6[c:36][c:37](-[#8:38])[c:39][c:40]([c:41]6)-[#6@H:42](-[#7:43]-[#6:44]-4=[O:45])-[#6:46](=[O:47])-[#7:48]-[#6@@H:49]-4-[c:50]([c:51]2)[c:52][c:53]1-[#8:54]-[c:55]1[c:56][c:57][c:58]([c:59][c:60]1[Cl:61])-[#6@@H:62](-[#8:63])-[#6@@H:64]-1-[#7:65]-[#6:66](=[O:67])-[#6@H:68](-[#7:69]-[#6:70]-4=[O:71])-[c:72]2[c:73][c:74][c:75](-[#8:76])[c:77]([c:78]2)-[c:79]2[c:80](-[#8:81])[c:82][c:83](-[#8:84])[c:85][c:86]2-[#6@H:87](-[#7:88]-[#6:89]-1=[O:90])-[#6:91](-[#8:92])=[O:93])[c:94]5)[c:95][c:96]3[Cl:97]>>[#7:2]-[#6@@H:3]-1-[#6@@H:4](-[#8:5])-[#6@H:6](-[#8:7])-[#6@@H:8](-[#6:9]-[#8:10])-[#8:11]-[#6@H:12]-1-[#8:13]-[c:14]1[c:15]2-[#8:16]-[c:17]3[c:18][c:19][c:20](-[#6:21]-[#6@H:22]-4-[#7:23]-[#6:24](=[O:25])-[#6@H:26](-[#7:27])-[c:28]5[c:29][c:30][c:31](-[#8:32])[c:33](-[#8:34]-[c:35]6[c:36][c:37](-[#8:38])[c:39][c:40]([c:41]6)-[#6@H:42](-[#7:43]-[#6:44]-4=[O:45])-[#6:46](=[O:47])-[#7:48]-[#6@@H:49]-4-[c:50]([c:51]2)[c:52][c:53]1-[#8:54]-[c:55]1[c:56][c:57][c:58]([c:59][c:60]1[Cl:61])-[#6@@H:62](-[#8:63])-[#6@@H:64]-1-[#7:65]-[#6:66](=[O:67])-[#6@H:68](-[#7:69]-[#6:70]-4=[O:71])-[c:72]2[c:73][c:74][c:75](-[#8:76])[c:77]([c:78]2)-[c:79]2[c:80](-[#8:81])[c:82][c:83](-[#8:84])[c:85][c:86]2-[#6@H:87](-[#7:88]-[#6:89]-1=[O:90])-[#6:91](-[#8:92])=[O:93])[c:94]5)[c:95][c:96]3[Cl:97].[#8]-[#6](=[#8])-[#6]
  evidence: In vitro assay; doi:10.1002/cbic.200600308
Reaction 4: acylation. The highest catalytic efficiency of the enzyme is achieved with the glucosaminyl-teicoplanin pseudoaglycone as substrate.
  N[C@H]1[C@H](Oc2c3cc4cc2Oc2ccc(cc2Cl)[C@@H](O)[C@@H]2NC(=O)[C@H](NC(=O)[C@@H]4NC(=O)[C@H]4NC(=O)[C@@H](Cc5ccc(c(Cl)c5)O3)NC(=O)[C@H](N)c3ccc(O)c(c3)Oc3cc(O)cc4c3)c3ccc(O)c(c3)-c3c(O)cc(O)cc3[C@@H](C(=O)O)NC2=O)O[C@H](CO)[C@@H](O)[C@@H]1O => CCCC(=O)N[C@H]1[C@H](Oc2c3cc4cc2Oc2ccc(cc2Cl)[C@@H](O)[C@@H]2NC(=O)[C@H](NC(=O)[C@@H]4NC(=O)[C@H]4NC(=O)[C@@H](Cc5ccc(c(Cl)c5)O3)NC(=O)[C@H](N)c3ccc(O)c(c3)Oc3cc(O)cc4c3)c3ccc(O)c(c3)-c3c(O)cc(O)cc3[C@@H](C(=O)O)NC2=O)O[C@H](CO)[C@@H](O)[C@@H]1O (acyl-CoA as co-substrate) [intermediate]
  N[C@@H]1[C@@H](O)[C@H](O)[C@@H](CO)O[C@H]1O => CCCC(=O)N[C@@H]1[C@@H](O)[C@H](O)[C@@H](CO)O[C@H]1O (Reaction does not occure naturally during teicoplanin biosynthesis; acyl-CoA as co-substrate.) [intermediate]
  reaction SMARTS: [#7:1]\[#6@@:2]1-[#6@@:95](/[#8:96])-[#6@:93](\[#8:94])-[#6@@:90](/[#6:91]-[#8:92])-[#8:89]-[#6@:3]-1/[#8:4]>>[#6]-[#6]-[#6]-[#6](=[#8])-[#7:1]\[#6@@:2]1-[#6@@:95](/[#8:96])-[#6@:93](\[#8:94])-[#6@@:90](/[#6:91]-[#8:92])-[#8:89]-[#6@:3]-1/[#8:4]
  evidence: In vitro assay; doi:10.1016/j.chembiol.2004.12.005, doi:10.1016/s1074-5521(04)00002-x

References: doi:10.1002/cbic.200600308, doi:10.1016/J.CHEMBIOL.2008.05.009, doi:10.1016/s1074-5521(04)00002-x, doi:10.1021/ja0735857, doi:10.1016/j.chembiol.2004.12.005

The enzyme is Tcp24/Orf2*/tAtf, Acyltransferase (MITE MITE0000035; uniprot Q70AY4, genpept CAE53365.1).